Caption: K. pneumoniae in the gastrointestinal (GI) tract in an in vivo murine model (A) In healthy immunocompetent mice: (i) cKp (red oval, fine capsule) is not able to colonize the intestinal epithelium due to the presence of upright endogenous microbiota (yellow, blue, green and purple ovals, full line); (ii) hVKp (red oval, hypermucous) deploys many virulence factors. Type VI Secretion System (T6SS): to counteract the microbiota barrier; transporters of antimicrobial peptides and amino-acids (Sap, Tdc) and enzymes with lysine decarboxylase activity (Cad). Hypercapsular phenotype due to the presence of pLVPK plasmid (black circle) protects the pathogen against the host immune reaction. HvKp use the PI3k/Akt pathway to cross the epithelial barrier. (B) In intestinal dysbiotic mice: Dysbiosis (yellow, blue, green and purple ovals, dotted line) chemically induced (streptomycin, Dextran Sodium Sulfate (DSS), dithizone) or endogenous to immune-deficient murine models (Il10−/−, T-bet−/− Rag2−/− ulcerative colitis (TRUC)) allows the implantation of cKp. Gut colonization by K. pneumoniae associated with intestinal epithelium damage and dysbiosis enhanced the inflammatory state. Essential cKp colonization factors are related to capsule synthesis (WcaJ, red circle), metabolism advantage (urease, oxidase, and glutamate synthase) (blue diamond, blue and green cylinder), GI stress resistance (EefA, TamA, OxyR,) (purple, yellow cylinder) and surface cell adhesion (Type 1 and 3 pili).
Paper: From Klebsiella pneumoniae Colonization to Dissemination: An Overview of Studies Implementing Murine Models. Laura Joseph, et al. Microorganisms. 2021 Jun;9(6):1282. PMC8231111, F1
Pathway figure: From Klebsiella pneumoniae Colonization to Dissemination: An Overview of Studies Implementing Murine Models
